# Quercus alba pollen Drug Metabolism (SMP0128249)

Organism: Homo sapiens
Category: Metabolic

## Compounds and other labels in the diagram
Amino acids; Protein